JNK signaling in the CD4+ TCR pathway
Signed pathway graph from NCI-PID. Organism: Homo sapiens.
Genes (11): CRK, DBNL, GRAP2, JUN, LAT, MAP2K4, MAP3K1, MAP3K7, MAP3K8, MAPK8, PRKCB

LAT/GRAP2/SLP76/HPK1/HIP-55 is a complex of DBNL, LAT/GRAP2/SLP76/HPK1
LAT/GRAP2/SLP76/HPK1/HIP-55/CRK family is a complex of CRK family, LAT/GRAP2/SLP76/HPK1/HIP-55
LAT/GRAP2/SLP76/HPK1/HIP-55/CRK family activates or gives rise to (+) MEKK1; MAP3K7
MAP3K7 activates or gives rise to (+) MAP2K4
MEKK1 activates or gives rise to (+) MAP2K4
MAP3K8 activates or gives rise to (+) MAP2K4
MAP2K4 activates or gives rise to (+) MAPK8
PRKCB activates or gives rise to (+) MAPK8
MAPK8 activates or gives rise to (+) JUN